MNXR204188: reaction in the MetaNetX namespace

Reaction: 4-Hydroxyalprazolam [side 1] = 4-Hydroxyalprazolam [side 2]
Mass and charge balanced. Transport between compartments.
Compounds:
- 4-Hydroxyalprazolam (MNXM151183; chebi:183714), C17H13ClN4O, charge 0, SMILES CC1=NN=C2C(O)N=C(C3=CC=CC=C3)C3=C(C=CC(Cl)=C3)N12

The same reaction in each source database:
- VMH ALPZ_4OHte: 4-Hydroxyalprazolam [cytosol] => 4-Hydroxyalprazolam [extracellular]
- VMH ALPZ_4OHtepp: 4-Hydroxyalprazolam [cytosol] => 4-Hydroxyalprazolam [periplasm]
- VMH ALPZ_4OHtex: 4-Hydroxyalprazolam [extracellular] => 4-Hydroxyalprazolam [periplasm]
